Organism: Homo sapiens
Location: Cell membrane; Multi-pass membrane protein; Multi-pass membrane protein; Cell junction; synapse; postsynaptic cell membrane
General function: Involved in ion transport
Specific function: GABA, the major inhibitory neurotransmitter in the vertebrate brain, mediates neuronal inhibition by binding to the GABA/benzodiazepine receptor and opening an integral chloride channel
Domains: Neur_chan_LBD (PF02931), Neur_chan_memb (PF02932)

Associated metabolites
Chloride ion; gamma-Aminobutyric acid; Lorazepam (PMID 20138190, 11752090, 18384456); Temazepam (PMID 11752090, 18384456); Clobazam (PMID 11752090, 18384456); Alpha-hydroxyalprazolam (PMID 11752090, 18384456); Chlordiazepoxide (PMID 11752090, 18384456); Adinazolam (PMID 6320036, 6148400); Clorazepate (PMID 11752090, 18384456); Midazolam (PMID 11752090, 18384456); Flurazepam (PMID 11752090, 18384456); Halazepam (PMID 6738302, 2867566); Oxazepam (PMID 11752090, 18384456); Triazolam (PMID 11752090, 18384456); Clonazepam (PMID 11752090, 18384456); Estazolam (PMID 639854, 2889803); Bromazepam (PMID 11752090, 18384456); Clotiazepam (PMID 18855614); Fludiazepam (PMID 2857046); Prazepam (PMID 7773620); Quazepam (PMID 3017690, 2892106); Cinolazepam (PMID 7849137); Nitrazepam (PMID 11752090, 18384456); Benzodiazepine

Gene Ontology
Component: integral to membrane; postsynaptic membrane; cell part; intrinsic to membrane; membrane part; membrane
Function: transmembrane transporter activity; extracellular ligand-gated ion channel activity; ligand-gated ion channel activity; ion channel activity; ion transmembrane transporter activity; substrate-specific transmembrane transporter activity; transporter activity
Process: ion transport; transport; establishment of localization

References
PMID 16641997, PMID 10542332

Protein: Gamma-aminobutyric acid receptor subunit rho-3 (gene GABRR3, UniProt A8MPY1, HMDBP08214, locus 3q11.2); also called GABA(A) receptor subunit rho-3, GABA(C) receptor